MNXR151696: glycylpeptide N-tetradecanoyltransferase

Reaction: glycyl group + tetradecanoyl-CoA = N-terminal N-tetradecanoylglycyl residue + CoA
Not balanced or not checked.
Compounds:
- glycyl group (MNXM105413; chebi:46740), C2H4NO*, charge 0, SMILES [*]C(=O)CN
- tetradecanoyl-CoA (MNXM1104283; chebi:57385), C35H58N7O17P3S, charge -4, SMILES CCCCCCCCCCCCCC(=O)SCCNC(=O)CCNC(=O)[C@H](O)C(C)(C)COP(=O)([O-])OP(=O)([O-])OC[C@H]1O[C@@H](N2C=NC3=C2N=CN=C3N)[C@H](O)[C@@H]1OP(=O)([O-])[O-]
- N-terminal N-tetradecanoylglycyl residue (MNXM163515; chebi:133050), C16H30NO2*, charge 0, SMILES [*]C(=O)CNC(=O)CCCCCCCCCCCCC
- CoA (MNXM727276; chebi:57287), C21H32N7O16P3S, charge -4, SMILES CC(C)(COP(=O)([O-])OP(=O)([O-])OC[C@H]1O[C@@H](N2C=NC3=C2N=CN=C3N)[C@H](O)[C@@H]1OP(=O)([O-])[O-])[C@@H](O)C(=O)NCCC(=O)NCCS
EC numbers: 2.3.1.97 (glycylpeptide N-tetradecanoyltransferase)

The same reaction in each source database:
- MetaCyc 2.3.1.97-RXN: myristoyl-CoA + an N-terminal glycyl-[protein] => an N-terminal N-myristoyl-glycyl-[protein] + coenzyme A + H+
